Regulon: HutC regulon
Species: Burkholderia sp. 383
Database: RegPrecise 3
Biological process: Histidine utilization
Effector: cis-Urocanic acid
Regulator family: GntR/Others
Regulator locus tag: Bcep18194_B0075, Bcep18194_B2386, Bcep18194_A5481
Regulog: HutC - Burkholderia
Regulator type: Transcription factor
Regulation mode: repressor
Size: 16 genes in 6 operons
Method: comparative genomics reconstruction; positions are relative to the first gene's start codon

Regulated operons:
Operon COG1457 (CodB)
  Site: CAAGTTGTATATACAAGATC at -196 (score 5.9)
  COG1457 (CodB) (Bcep18194_A4383): Permease, cytosine/purines, uracil, thiamine, allantoin family protein
Operon COG834 (HisJ)-COG5285
  Sites: CTCCCTGTATAGACATCACC at -340 (score 4.4); TGAGCGGTCTAGACTGCATC at -132 (score 4.3)
  COG834 (HisJ) (Bcep18194_B0073): ABC amino acid transporter, periplasmic ligand binding protein
  COG5285 (Bcep18194_B0074): Phytanoyl-CoA dioxygenase
Operon hisJ-hisQ-hisM-hisP
  Site: AAAGTTGTATGTACAACTTG at -141 (score 5.3)
  hisJ (Bcep18194_B2378): Histidine ABC transporter, histidine-binding periplasmic protein precursor HisJ (TC 3.A.1.3.1)
  hisQ (Bcep18194_B2377): Histidine ABC transporter, permease protein HisQ (TC 3.A.1.3.1)
  hisM (Bcep18194_B2376): Histidine ABC transporter, permease protein HisM (TC 3.A.1.3.1)
  hisP (Bcep18194_B2375): Histidine ABC transporter, ATP-binding protein HisP (TC 3.A.1.3.1)
Operon hutH-hutC-hutU-hutD-hutI-hutF-hutG
  Sites: CGGGTTGTCTAGACAAGTTG at -71 (score 5.5); GAACTTGTCTAGACAGGATT at -26 (score 5.6)
  hutH (Bcep18194_A5482): Histidine ammonia-lyase (EC 4.3.1.3)
  hutC (Bcep18194_A5481): Histidine utilization repressor, GntR family
  hutU (Bcep18194_A5480): Urocanate hydratase (EC 4.2.1.49)
  hutD (Bcep18194_A5479): Conserved hypothetical protein related to histidine degradation
  hutI (Bcep18194_A5478): Imidazolonepropionase (EC 3.5.2.7)
  hutF (Bcep18194_A5477): Formiminoglutamic iminohydrolase (EC 3.5.3.13)
  hutG (Bcep18194_A5476): N-formylglutamate deformylase (EC 3.5.1.68)
Operon COG834 (HisJ)
  Sites: AATCCTGTCTAGACAAGTTC at -207 (score 5.6); CAACTTGTCTAGACAACCCG at -162 (score 5.5)
  COG834 (HisJ) (Bcep18194_A5483): ABC amino acid transporter, periplasmic ligand binding protein
Operon hisT
  Site: TAAGTTGTCTATACAACTTG at -77 (score 5.9)
  hisT (Bcep18194_A4320): Histidine transport protein (permease)
